Pathway figure: The core components of the jasmonic acid (JA) signaling pathway in rice, tobacco, and Arabidopsis
Paper: The Crosstalks Between Jasmonic Acid and Other Plant Hormone Signaling Highlight the Involvement of Jasmonic Acid as a Core Component in Plant Response to Biotic and Abiotic Stresses. Jing Yang, et al. Front Plant Sci. 2019;10:1349. PMC6813250, F1

Caption: The core components of the jasmonic acid (JA) signaling pathway in rice, tobacco, and Arabidopsis. CORONATINE INSENSITIVE 1 (COI1) protein, JASMONATE ZIM DOMAIN PROTEIN (JAZ), and MYC constitute the core signal transduction mechanism of JA signaling. Under control conditions, the endogenous level of JA–isoleucine (Ile) is very low plants. JAZ repressors bind to MYC2 to inhibit its transcriptional activation on downstream genes. Under stress conditions, the endogenous level of JA–Ile is largely activated, which is perceived by JA receptor COI1. Then SKP1/CULLIN/F-box (SCF)COI1 binds to JAZs for ubiquitination and degradation through the 26S proteasome pathway, resulting in the release of the downstream transcription factors (TFs) such as MYCs and the activation of JA responses.
